Geranyl diphosphate <=> Geranial
KEGG reaction R08398

[Equation]
Geranyl diphosphate <=> Geranial

[Compounds]
Geranyl diphosphate (C00341, C10H20O7P2)
Geranial (C01499, C10H16O)

[Substrate-product pairs]
Geranyl diphosphate / Geranial (RC02164)

[Comment]
multi-step reaction (see R08396+R03581)
incomplete reaction
